Thioredoxin reductase (EC 1.8.1.9): catalytic mechanism

Thioredoxin reductase contains FAD and NADPH binding domains that are structurally similar to the corresponding domains of the related enzyme glutathione reductase. The relative orientation of these domains is, however, very different in the two enzymes: when the FAD domains of thioredoxin and glutathione reductases are superimposed, the NADPH domain of one is rotated by 66 degrees with respect to the other. The observed binding mode of NADP+ in thioredoxin reductase is non-productive in that the nicotinamide ring is more than 17 A from the flavin ring system. Thioredoxin reductase belongs to the class-II pyridine nucleotide-disulfide oxidoreductase family.
Reference protein: Thioredoxin reductase, trxB (P0A9P4) of Escherichia coli (strain K12)
Reaction: 2 L-cysteine residue (CHEBI:29950) + NADP(3-) (CHEBI:58349) => L-cystine residue (CHEBI:50058) + hydron (CHEBI:15378) + NADPH(4-) (CHEBI:57783)

Catalytic residues:
- Cys136 (Cys135 in PDB 1tde chain A, CATH 3.50.50.60): covalent catalysis, proton shuttle (general acid/base)
- Cys139 (Cys138 in PDB 1tde chain A, CATH 3.50.50.60): covalent catalysis, proton shuttle (general acid/base)
- Asp140 (Asp139 in PDB 1tde chain A, CATH 3.50.50.60): proton shuttle (general acid/base)

Mechanism proposal 1 (rating 3 of 3): The most direct pathway for reducing equivalents in turnover would require a ternary complex in which the flavin is reduced by NADPH while thioredoxin is being reduced by the active site dithiol when the enzyme is in the proposed FR conformation (allows flavin reduction by pyridine nucleotide). Following the reversal of rotation, the nascent active site disulfide could be reduced by the newly reduced flavin.
Step 1. 
References: doi:10.1006/jmbi.1994.1190; doi:10.1126/science.289.5482.1190; Enzyme-monitored turnover of Escherichia coli thioredoxin reductase: insights for catalysis. (PMID:8664260); Mechanism and structure of thioredoxin reductase from Escherichia coli. (PMID:7557016)
